MNXR193290: enoyl-[acyl-carrier-protein] reductase (NADPH, Si-specific)

Reaction: a (2E,12S)-12-methyltetradec-2-enoyl-[acp] + H(+) + NADPH = a (12S)-12-methyltetradecanoyl-[acp] + NADP(+)
Mass and charge balanced.
Compounds:
- a (2E,12S)-12-methyltetradec-2-enoyl-[acp] (MNXM1133785; metacycM:12-Methyltetradec-2-enoyl-ACPs), C29H51N3O9PS*2, charge -1, SMILES [*]N[C@@H](COP(=O)([O-])OCC(C)(C)[C@@H](O)C(=O)NCCC(=O)NCCSC(=O)/C=C/CCCCCCCC[C@@H](C)CC)C([*])=O
- H(+) (MNXM1; mnx:PROTON), H, charge 1, SMILES [H+]
- NADPH (MNXM738702; chebi:57783), C21H26N7O17P3, charge -4, SMILES NC(=O)C1=CN([C@@H]2O[C@H](COP(=O)([O-])OP(=O)([O-])OC[C@H]3O[C@@H](N4C=NC5=C4N=CN=C5N)[C@H](OP(=O)([O-])[O-])[C@@H]3O)[C@@H](O)[C@H]2O)C=CC1
- a (12S)-12-methyltetradecanoyl-[acp] (MNXM1133787; metacycM:12-methyltetradecanoyl-ACPs), C29H53N3O9PS*2, charge -1, SMILES [*]N[C@@H](COP(=O)([O-])OCC(C)(C)[C@@H](O)C(=O)NCCC(=O)NCCSC(=O)CCCCCCCCCC[C@@H](C)CC)C([*])=O
- NADP(+) (MNXM5; chebi:58349), C21H25N7O17P3, charge -3, SMILES NC(=O)C1=CC=C[N+]([C@@H]2O[C@H](COP(=O)([O-])OP(=O)([O-])OC[C@H]3O[C@@H](N4C=NC5=C4N=CN=C5N)[C@H](OP(=O)([O-])[O-])[C@@H]3O)[C@@H](O)[C@H]2O)=C1
EC numbers: 1.3.1.10 (enoyl-[acyl-carrier-protein] reductase (NADPH, Si-specific)); 1.3.1.104 (enoyl-[acyl-carrier-protein] reductase); 1.3.1.39 (enoyl-[acyl-carrier-protein] reductase (NADPH, Re-specific))

The same reaction in each source database:
- MetaCyc RXN-21643: a (12S)-12-methyltetradecanoyl-[acp] + NADP+ <= a (2E,12S)-12-methyltetradec-2-enoyl-[acp] + NADPH + H+
